# NDT80 regulon

Organism: Saccharomyces cerevisiae S288C
Source: Gene Ontology annotations (SGD)

Activated targets (9):
- SPC42 (S000001525), Spc42p: target of positive regulation of transcription by RNA polymerase II, mutant phenotype, during or as part of sporulation, PMID 9660952
- CLB3 (S000002314), B-type cyclin CLB3: target of positive regulation of transcription by RNA polymerase II, mutant phenotype, during or as part of sporulation, PMID 9660952
- DIT1 (S000002811), Dit1p: target of positive regulation of transcription by RNA polymerase II, mutant phenotype, during or as part of sporulation, PMID 9660952
- SPS1 (S000002931), putative serine/threonine protein kinase SPS1: target of positive regulation of transcription by RNA polymerase II, mutant phenotype, during or as part of sporulation, PMID 9660952
- CLB1 (S000003340), B-type cyclin CLB1: target of positive regulation of transcription by RNA polymerase II, mutant phenotype, during or as part of sporulation, PMID 9660952
- CLB6 (S000003341), B-type cyclin CLB6: target of positive regulation of transcription by RNA polymerase II, mutant phenotype, during or as part of sporulation, PMID 9660952
- CLB4 (S000004200), B-type cyclin CLB4: target of positive regulation of transcription by RNA polymerase II, mutant phenotype, during or as part of sporulation, PMID 9660952
- SMK1 (S000006258), mitogen-activated protein kinase SMK1: target of positive regulation of transcription by RNA polymerase II, mutant phenotype, during or as part of sporulation, PMID 9660952
- CLB5 (S000006324), B-type cyclin CLB5: target of positive regulation of transcription by RNA polymerase II, mutant phenotype, during or as part of sporulation, PMID 9660952

Regulator gene: S000001166, transcription factor NDT80
